Granaticin biosynthetic gene cluster (DoBISCUIT) (part 2 of 2)

Organism: Streptomyces violaceoruber; strain Tü22

- gra-orf27 (Grana_00210, AJ011500 25200-23869, -): dTDP-4-keto-6-deoxy-D-glucose 2,3-dehydratase. D-olivose L-rhodinose; 2.3 modification addition of sugar moiety
  PMID 9831526: The granaticin biosynthetic gene cluster of Streptomyces violaceoruber Tu22: sequence analysis and expression in a heterologous host. (Chem Biol. , 1998) Curator's comment: UniProtでORF25とORF27のproduct nameが逆に登録されている模様。 --- [PMID: 9831526](1998) entire granaticin gene cluster(gra cluster)の報告。 ORF27: dTDP-4-keto-6-deoxyglucose-2,3-dehydratase 配列解析のみ。 -- [Pubmed登録なし]Mechanism of the 2-Deoxygenation Step in the Biosynthesis of the Deoxyhexose Moieties of the Antibiotics Granaticin and Oleandomycin. J. Am. Chem. Soc. 1999/abst gra-orf27 or Tu99-orf10 + dTDP-4-keto-6-deoxyglucose → dTDP + maltol 明らかに酵素反応は不安定な化合物を産生しており、たぶんdTDP-3,4-diketo-2,6-dideoxyglucoseまたはその2,3-enolで、dTDPの容易な除去を起こす。 Gra-orf26 + dTDP-4-keto-6-deoxyglucose + NAD(P)H → 反応なし Gra-orf26 + dTDP-4-keto-6-deoxyglucose + NAD(P)H + Gra-orf27 → dTDP-4-keto-2,6-dideoxyglucose Gra-orf27をTu99-orf10で、Gra-orf26をTu99-orf11で置き換えても同じ産物を得た。(Tu99 genesはoleandomycin生合成genes) NADPHがbetterな還元剤だが、NADHでも代わりできる。 Gra-orf27 または Tu99-orf10は、dTDP-4-keto-6-deoxyglucose 2,3-dehydratasesとして働き、 dTDP-4-keto-6-deoxyglucose → dTDP-3,4-diketo-2,6-dideoxyglucoseへ変換する。 dTDP-3,4-diketo-2,6-dideoxyglucoseは3-ketoreductasesであるGra-orf26 または Tu99-orf11 によって還元的に捕獲され、dTDP-4-keto-2,6-dideoxyglucoseを与える。
- gra-orf28 (Grana_00220, AJ011500 26000-25200, -): hypothetical protein. 5.4 hypothetical protein
  PMID 9831526: The granaticin biosynthetic gene cluster of Streptomyces violaceoruber Tu22: sequence analysis and expression in a heterologous host. (Chem Biol. , 1998) Curator's comment: entire granaticin gene cluster(gra cluster)の報告。 ORF28: Unknown[Tailoring?] 配列解析のみ。 actVA-ORF3 homolog Related Reference ACC Q93IZ2 NITE Actino_00090 PmId PMID 1766437: Organisation and functions of the actVA region of the actinorhodin biosynthetic gene cluster of Streptomyces coelicolor. (Mol Gen Genet. , 1991) Curator's comment: Blast 6th, id37%, 4e-29, gapあり Streptomyces coelicolor_SCO5078 Putative uncharacterized protein actinorhodin biosynthetic gene clusterのactVA領域の配列解析。 actVA-ORF3とactVA-ORF5(たぶんactVA-ORF4も)は、act mutantsの相補実験からC-6 hydroxylationに関与するとされている。ただ、ここで使用しているactVA-ORF3のN末は欠損していて、実験的に微妙。 actVA-ORF1-5を含むpIJ2315をmedermycin産生株に導入するとhybrid化合物mederrhodin A(8-hydroxymedermycin)を産生するので、C-8 hydroxylationへの関与についても述べられている。 ACC B6SEG3 NITE Alnu_00180 PmId PMID 22474343: Biosynthetic pathway toward carbohydrate-like moieties of alnumycins contains unusual steps for C-C bond formation and cleavage. (Proc Natl Acad Sci U S A. , 2012) Curator's comment: Blast 9th, id31%, 1e-18, gapあり Streptomyces sp. CM020_aln6 Aln6 [Alnu_00180]oxidase cluster論文のグループがdioxane部分の形成について調査した続報。 aln6 mutantは、 ・K1115A ・furanose型ribose unitを含むAlnumycin Cs(epimeric pair) ・pyranose型ribose unitを含むAlnumycin D (shunt産物) を蓄積、Alnumycin A非産生。 Alnumycin Cs + Aln6 から Alnumycin Bs が産生された。 この反応でAlnumycin Bs形成に伴い、O2消費、H2O2形成が見られたの
- gra-orf29 (Grana_00230, AJ011500 27124-26093, -): putative oxidoreductase. 5.1 general function
  PMID 9831526: The granaticin biosynthetic gene cluster of Streptomyces violaceoruber Tu22: sequence analysis and expression in a heterologous host. (Chem Biol. , 1998) Curator's comment: entire granaticin gene cluster(gra cluster)の報告。 ORF29: 配列解析でsugar ORFsに割り当てられているが?付き。 Related Reference ACC Q8TXY4 PmId PMID 1953299: Purification and properties of N5,N10-methylenetetrahydromethanopterin reductase (coenzyme F420-dependent) from the extreme thermophile Methanopyrus kandleri. (Arch Microbiol. , 1991) Curator's comment: 223rd(Q8TXY4) 27%, 2e-13 Methanopyrus kandleri_mer 5,10-methylenetetrahydromethanopterin reductase(EC 1.5.99.11) いろいろな条件下(温度,pH,添加物)で活性を見ている。 電子供与体としてF420(メタン発酵に用いられる特別な補酵素)に特異的。 Family/Domain FD IPR011251 Curator's comment: [IPR011251] Luciferase-like domain (Domain) function; oxidoreductase activity, acting on paired donors, with incorporation or reduction of molecular oxygen
- gra-orf6 (Grana_00240, AJ011500 27951-27202, -): C-3 ketoreductase. R-stereochemistry; 3.3 modification reduction
  PMID 2583128: Structure and deduced function of the granaticin-producing polyketide synthase gene cluster of Streptomyces violaceoruber Tu22. (EMBO J. , 1989) PMID 9831526: The granaticin biosynthetic gene cluster of Streptomyces violaceoruber Tu22: sequence analysis and expression in a heterologous host. (Chem Biol. , 1998) PMID 1400167: Functional replacement of genes for individual polyketide synthase components in Streptomyces coelicolor A3(2) by heterologous genes from a different polyketide pathway. (J Bacteriol. , 1992) PMID 11325954: Functional complementation of pyran ring formation in actinorhodin biosynthesis in Streptomyces coelicolor A3(2) by ketoreductase genes for granaticin biosynthesis. (J Bacteriol. , 2001) PMID 11707113: A new mode of stereochemical control revealed by analysis of the biosynthesis of dihydrogranaticin in Streptomyces violaceoruber Tu22. (J Am Chem Soc. , 2001) Curator's comment: [PMID: 2583128](1989) granaticin生合成gene clusterの一部6.5 kb regionの配列解析報告。 予測されたORF5 and ORF6遺伝子産物は知られたoxidoreductaseに似ていることから、granaticin炭素骨格の組み立てのときに必要な還元ステップとして機能すると示唆される。 ORF5 and ORF6は翻訳共役。 -- [PMID: 9831526](1998) entire granaticin gene cluster(gra cluster)の報告。 ORF6: Keto reductase (KR)[PKS?] actIII に似ている。 C-9 ketoreductionを調節するためORF5と共に機能するかもしれない。 または代替的に仕立て段階に関連するかもしれない。 -- [PMID: 1400167](1992) actIII (ORF5)にframeshiftのあるmutant TK18は、graIII-ORF5-6、graIII-ORF5、actIII (ORF5)で相補されるが、graIII-ORF6で相補されない。 しかし、graIII-ORF5での相補より、graIII-ORF5-6での相補のほうが明らかに高いactinorhodin産
- gra-orf5 (Grana_00250, AJ011500 28769-27951, -): polyketide C-9 ketoreductase. 3.3 modification reduction
  PMID 2583128: Structure and deduced function of the granaticin-producing polyketide synthase gene cluster of Streptomyces violaceoruber Tu22. (EMBO J. , 1989) PMID 9831526: The granaticin biosynthetic gene cluster of Streptomyces violaceoruber Tu22: sequence analysis and expression in a heterologous host. (Chem Biol. , 1998) PMID 1400167: Functional replacement of genes for individual polyketide synthase components in Streptomyces coelicolor A3(2) by heterologous genes from a different polyketide pathway. (J Bacteriol. , 1992) Curator's comment: [PMID: 2583128](1989) granaticin生合成gene clusterの一部6.5 kb regionの配列解析報告。 予測されたORF5 and ORF6遺伝子産物は知られたoxidoreductaseに似ていることから、granaticin炭素骨格の組み立てのときに必要な還元ステップとして機能すると示唆される。 ORF5 and ORF6は翻訳共役。 -- [PMID: 9831526](1998) entire granaticin gene cluster(gra cluster)の報告。 ORF5: Keto reductase for C-9 (KR)[PKS] actIII に似ている。 gra-ORF1-5はact clusterと同じ並び。 -- [PMID: 1400167](1992) actIII (ORF5)にframeshiftのあるmutant TK18は、graIII-ORF5-6、graIII-ORF5、actIII (ORF5)で相補されるが、graIII-ORF6で相補されない。 actIII (ORF5)に釣られて(?)、この論文ではgra"III"-ORF5とされている。 Related Reference ACC P16544 NITE Actino_00170 PmId PMID 2394677: Biosynthesis of anthraquinones by interspecies cloning of actinorhodin biosynthesis genes in streptomycetes: clarification of actinorhodin gene functions. (J Bacteriol. , 1990) PMID 15458634: The crystal structure of the actIII actinorhodin polyketide reductase: proposed mechanism for ACP and polyketide binding. (Structure. , 2004) PMID 18205400: Inhibi
- gra-orf1 (Grana_00260, AJ011500 29038-30303, +): polyketide synthase beta-ketoacyl synthase subunit. type II PKS; 1.1 PKS
  domain order (lower case is inactive): KS
  PMID 2583128: Structure and deduced function of the granaticin-producing polyketide synthase gene cluster of Streptomyces violaceoruber Tu22. (EMBO J. , 1989) PMID 9831526: The granaticin biosynthetic gene cluster of Streptomyces violaceoruber Tu22: sequence analysis and expression in a heterologous host. (Chem Biol. , 1998) PMID 1400167: Functional replacement of genes for individual polyketide synthase components in Streptomyces coelicolor A3(2) by heterologous genes from a different polyketide pathway. (J Bacteriol. , 1992) Curator's comment: [PMID: 2583128](1989) granaticin生合成gene clusterの一部6.5 kb regionの配列解析報告。 -- [PMID: 9831526](1998) entire granaticin gene cluster(gra cluster)の報告。 ORF1: Keto-acyl synthase (KS)[PKS] 配列解析。actI-1に似ている。 gra-ORF1-5はact clusterと同じ並び。 -- [PMID: 1400167](1992) actinorhodin PKS genes(actI)に欠損のあるS.coelicolor mutantには、gra-ORF1で相補されるものがある。 actI-ORF1にフレームシフトがあるmutant B60も相補される。 actI-ORFXに釣られて(?)、この論文ではgra"I"-ORFXとされている。 Related Reference ACC Q02059 NITE Actino_00180 PmId PMID 10519556: A chain initiation factor common to both modular and aromatic polyketide synthases. (Nature. , 1999) PMID 10684659: Mechanistic analysis of a type II polyketide synthase. Role of conserved residues in the beta-ketoacyl synthase-chain length factor heterodimer. (Biochemistry. , 2000) PMID 15286722: An antibiotic factory caught in action. (Nat Struct Mol Biol. , 2004) PMID 18034463: Dissecting the component reactions catalyzed by the actinorhodin minimal polyketide syn
- gra-orf2 (Grana_00270, AJ011500 30300-31547, +): polyketide synthase chain length factor subunit. type II PKS; 1.1 PKS
  domain order (lower case is inactive): CLF
  PMID 2583128: Structure and deduced function of the granaticin-producing polyketide synthase gene cluster of Streptomyces violaceoruber Tu22. (EMBO J. , 1989) PMID 9831526: The granaticin biosynthetic gene cluster of Streptomyces violaceoruber Tu22: sequence analysis and expression in a heterologous host. (Chem Biol. , 1998) PMID 1400167: Functional replacement of genes for individual polyketide synthase components in Streptomyces coelicolor A3(2) by heterologous genes from a different polyketide pathway. (J Bacteriol. , 1992) Curator's comment: [PMID: 2583128](1989) granaticin生合成gene clusterの一部6.5 kb regionの配列解析報告。 -- [PMID: 9831526](1998) entire granaticin gene cluster(gra cluster)の報告。 ORF2: Chain length factor (CLF)[PKS] 配列解析。actI-2に似ている。 gra-ORF1-5はact clusterと同じ並び。 -- [PMID: 1400167](1992) acrinorhodin PKS gene actI-ORF2に塩基削除によるフレームシフトがあるS.coelicolor mutant B60はgra-ORF2で相補される。 actI-ORFXに釣られて(?)、この論文ではgra"I"-ORFXとされている。 Related Reference ACC Q02062 NITE Actino_00190 PmId PMID 10519556: A chain initiation factor common to both modular and aromatic polyketide synthases. (Nature. , 1999) PMID 10684659: Mechanistic analysis of a type II polyketide synthase. Role of conserved residues in the beta-ketoacyl synthase-chain length factor heterodimer. (Biochemistry. , 2000) PMID 15286722: An antibiotic factory caught in action. (Nat Struct Mol Biol. , 2004) PMID 18034463: Dissecting the component reactions catalyzed by the actinorhodin minimal polyketide synthase. (Biochemistry. , 
- gra-orf3 (Grana_00280, AJ011500 31629-31886, +): polyketide synthase acyl carrier protein subunit. type II PKS; 1.1 PKS
  domain order (lower case is inactive): ACP
  PMID 2583128: Structure and deduced function of the granaticin-producing polyketide synthase gene cluster of Streptomyces violaceoruber Tu22. (EMBO J. , 1989) PMID 9831526: The granaticin biosynthetic gene cluster of Streptomyces violaceoruber Tu22: sequence analysis and expression in a heterologous host. (Chem Biol. , 1998) PMID 8468280: Genetic construction and functional analysis of hybrid polyketide synthases containing heterologous acyl carrier proteins. (J Bacteriol. , 1993) PMID 9305965: Utilization of enzymatically phosphopantetheinylated acyl carrier proteins and acetyl-acyl carrier proteins by the actinorhodin polyketide synthase. (Biochemistry. , 1997) Curator's comment: [PMID: 2583128](1989) granaticin生合成gene clusterの一部6.5 kb regionの配列解析報告。 -- [PMID: 9831526](1998) entire granaticin gene cluster(gra cluster)の報告。 ORF3: Acyl carrier protein (ACP)[PKS] 配列解析。actI-3に似ている。 gra-ORF1-5はact clusterと同じ並び。 --- [PMID: 8468280](1993) actinorhodin clusterのACPをgranaticin ACPで置換しても機能的なPKSが発現され、actVII mutantで見られるshunt産物である鎖状polyketide mutactinを産生する。 --- [PMID: 9305965](1997) abstract E.coliのholo-ACP synthaseを使用して形成されたgranaticin holo-ACPは、actinorhodin PKSのKS-CLFと共に機能的であり、正規のactinorhodin PKSによって形成されるものと同じ芳香族polyketidesを合成する。 Related Reference ACC Q02054 NITE Actino_00200 PmId PMID 16285746: Self-malonylation is an intrinsic property of a chemically synthesized type II polyketide synthase acyl carrier protein. (Biochemistry. , 2005) PMID 19361520: Probing the Interactions of early po
- gra-orf4 (Grana_00290, AJ011500 32006-32980, +): putative cyclase/dehydratase. 1st ring; 3.4 other modification
  PMID 2583128: Structure and deduced function of the granaticin-producing polyketide synthase gene cluster of Streptomyces violaceoruber Tu22. (EMBO J. , 1989) PMID 9831526: The granaticin biosynthetic gene cluster of Streptomyces violaceoruber Tu22: sequence analysis and expression in a heterologous host. (Chem Biol. , 1998) PMID 1400167: Functional replacement of genes for individual polyketide synthase components in Streptomyces coelicolor A3(2) by heterologous genes from a different polyketide pathway. (J Bacteriol. , 1992) Curator's comment: [PMID: 2583128](1989) granaticin生合成gene clusterの一部6.5 kb regionの配列解析報告。 この論文の時点ではgra-ORF4の機能は不明。 -- [PMID: 9831526](1998) entire granaticin gene cluster(gra cluster)の報告。 ORF4: First ring aromatisation (ARO)[PKS] 配列解析。actVII に似ている。 gra-ORF1-5はact clusterと同じ並び。 -- [PMID: 1400167](1992) actinorhodin生合成cluster gene actVII にframeshiftやnonsense変異のあるS.coelicolor mutantは、gra-ORF4で相補される。 actVII に釣られて(?)、この論文ではgra"VII"(ORF4)とされている。 Related Reference ACC Q9X464 NITE Naphcy_00040 PmId PMID 10206788: Isolation and characterization of the naphthocyclinone gene cluster from Streptomyces arenae DSM 40737 and heterologous expression of the polyketide synthase genes. (Gene. , 1999) Curator's comment: Blast 3rd, id61%, 4e-94 Streptomyces arenae_ncnD Aromatase NcnD: aromatase act PKS + act KR + ncnD →SEK34産生 act PKS + act KR + act ARO →SEK34産生 tcm PKS + act KR →RM20b,c産生 tcm PKS + act KR + ncnD →RM20b aromatized formであるP517産生 よって、NcnDはC-16骨格だけでなく、C-20 co
- gra-orf30 (Grana_00300, AJ011500 33856-33008, -): hypothetical protein. 5.4 hypothetical protein
  PMID 9831526: The granaticin biosynthetic gene cluster of Streptomyces violaceoruber Tu22: sequence analysis and expression in a heterologous host. (Chem Biol. , 1998) Curator's comment: entire granaticin gene cluster(gra cluster)の報告。 ORF30: Unknown[Tailoring?] 配列解析のみ。 actVA-ORF3 homolog Related Reference ACC Q93IZ2 NITE Actino_00090 PmId PMID 1766437: Organisation and functions of the actVA region of the actinorhodin biosynthetic gene cluster of Streptomyces coelicolor. (Mol Gen Genet. , 1991) Curator's comment: Blast 6th, id39%, 3e-30, gapあり Streptomyces coelicolor_SCO5078 Putative uncharacterized protein actinorhodin biosynthetic gene clusterのactVA領域の配列解析。 actVA-ORF3とactVA-ORF5(たぶんactVA-ORF4も)は、act mutantsの相補実験からC-6 hydroxylationに関与するとされている。ただ、ここで使用しているactVA-ORF3のN末は欠損していて、実験的に微妙。 actVA-ORF1-5を含むpIJ2315をmedermycin産生株に導入するとhybrid化合物mederrhodin A(8-hydroxymedermycin)を産生するので、C-8 hydroxylationへの関与についても述べられている。 ACC B6SEG3 NITE Alnu_00180 PmId PMID 22474343: Biosynthetic pathway toward carbohydrate-like moieties of alnumycins contains unusual steps for C-C bond formation and cleavage. (Proc Natl Acad Sci U S A. , 2012) Curator's comment: Blast 11th, id32%, 1e-14, gapあり Streptomyces sp. CM020_aln6 Aln6 [Alnu_00180]oxidase cluster論文のグループがdioxane部分の形成について調査した続報。 aln6 mutantは、 ・K1115A ・furanose型ribose unitを含むAlnumycin Cs(epimeric pair) ・pyranose型ribose unitを含むAlnumycin D (shunt産物) を蓄積、Alnumycin A非産生。 Alnumycin Cs + Aln6 から Alnumycin Bs が産生された。 この反応でAlnumycin Bs形成に伴い、O2消費、H2O2形成が見られた
- gra-orf31 (Grana_00310, AJ011500 33991-34419, +): hypothetical protein. 5.4 hypothetical protein
  PMID 9831526: The granaticin biosynthetic gene cluster of Streptomyces violaceoruber Tu22: sequence analysis and expression in a heterologous host. (Chem Biol. , 1998) Curator's comment: entire granaticin gene cluster(gra cluster)の報告。 ORF31: Unknown(Tailoring?) 配列解析のみ。 actVI-A homologue mtmX, dpsHとも同じfamily Related Reference ACC Q53925 NITE Actino_00020 PmId PMID 17227452: Possible involvement of ActVI-ORFA in transcriptional regulation of actVI tailoring-step genes for actinorhodin biosynthesis. (FEMS Microbiol Lett. , 2007) Curator's comment: Blast 5th, id57%, 5e-36 Streptomyces coelicolor_ORFA(actVI-ORFA) Hydroxylacyl-CoA dehydrogenase [Actino_00020]hypothetical protein actVI-ORFA mutantはactinorhodin産生減少、中間体(S)-DNPAとshunt産物(S)-NHABを蓄積。相補で回復。 また、同じmutantでactVI-ORF1発現量が減少。相補で回復。 よってActVI-ORFAは、post-PKS tailoring enzymeであるactVI-ORF1の発現を通してactinorhodin産生に影響を与えるregulatory roleを持つ可能性あり。
- gra-orf32 (Grana_00320, AJ011500 34530-35258, +): putative phosphopantetheinyl transferase. 1.4 Other
  PMID 9831526: The granaticin biosynthetic gene cluster of Streptomyces violaceoruber Tu22: sequence analysis and expression in a heterologous host. (Chem Biol. , 1998) Curator's comment: entire granaticin gene cluster(gra cluster)の報告。 ORF32: unknown Related Reference ACC P39135 PmId PMID 9484229: Characterization of Sfp, a Bacillus subtilis phosphopantetheinyl transferase for peptidyl carrier protein domains in peptide synthetases. (Biochemistry. , 1998) Curator's comment: 276th(P39135) 26%, 3e-07 Bacillus subtilis_sfp 4'-phosphopantetheinyl transferase sfp(EC 2.7.8.-) phosphopantetheinyl transferases (PPTases)活性を測定 ACC Q9L7M4 NITE Jado_00180 PmId PMID 11390684: Cloning and functional analysis of a phosphopantetheinyl transferase superfamily gene associated with jadomycin biosynthesis in Streptomyces venezuelae ISP5230. (Microbiology. , 2001) Curator's comment: 456th(Q9L7M4) 38%, 5e-05, T-coffee alignment悪い(SCORE=53) Streptomyces venezuelae_jadM Phosphopantetheinyl transferase Streptomyces venezuelae ISP5230はjadomycin B 生産菌。E.coliにてjadMを発現、クローニングしている。jadM欠損株は、jadomycin生産がwild-typeの2-5%程度に落ちた。また、この欠損株の生育は良く、chloramphenicolの生産には変化がなかったことから、jadMがコードしているholo-ACP synthaseはjadomycin B合成の初期段階に関与しているのではないかと言っている。 Family/Domain FD IPR008278 Curator's comment: [IPR008278] 4'-phosphopantetheinyl transferase (Domain) function; magnesium ion binding, holo-[acyl-carrier-protein] synthase activity
- gra-orf33 (Grana_00330, AJ011500 35302-36267, +): putative cyclase/dehydratase. 2nd ring; 3.4 other modification
  PMID 2583128: Structure and deduced function of the granaticin-producing polyketide synthase gene cluster of Streptomyces violaceoruber Tu22. (EMBO J. , 1989) PMID 9831526: The granaticin biosynthetic gene cluster of Streptomyces violaceoruber Tu22: sequence analysis and expression in a heterologous host. (Chem Biol. , 1998) Curator's comment: [PMID: 2583128](1989) granaticin生合成gene clusterの一部6.5 kb regionの配列解析報告。 --- [PMID: 9831526](1998) entire granaticin gene cluster(gra cluster)の報告。 ORF33: Second ring cyclisation (CYC)[tailoring] 配列解析。 actIVに似ている。 Related Reference ACC Q9X466 NITE Naphcy_00060 PmId PMID 10206788: Isolation and characterization of the naphthocyclinone gene cluster from Streptomyces arenae DSM 40737 and heterologous expression of the polyketide synthase genes. (Gene. , 1999) Curator's comment: Blast 2nd, id71%, 1e-115 Streptomyces arenae__ncnE Cyclase [Naphcy_00060]cyclase/dehydratase NcnE: cyclase actIVとid55.2% ncnE + actKR, PKS, ARO → 3,8 DMAC and aloesaponarin II産生 act KR, PKS, ARO, CYCでも同じもの産生。 よってNcnE = act CYC(actIV gene) ActIVはC5-C14での2nd ring cyclizationを担う。 ACC Q93IZ0 NITE Actino_00220 PmId PMID 11851466: Genetic Contributions to Understanding Polyketide Synthases. (Chem Rev. , 1997) Curator's comment: Blast 13th, id55%, 2e-80 Streptomyces coelicolor_SCO5091 Cyclase [Actino_00220]cyclase/dehydratase_actIV(actIORF5) -- [Pubmed登録なし]Engineered Biosynthesis of Novel Polyketides: actVII and actIV Genes Encode Aromatase and Cyclase Enzymes, Respectively.
- gra-orf34 (Grana_00340, AJ011500 36818-36279, -): putative NADH-dependent FMN reductase. two-component system C-6 quinone formation C-8 hydroxylate; 3.3 modification reduction; EC 1.5.1.42
  PMID 9831526: The granaticin biosynthetic gene cluster of Streptomyces violaceoruber Tu22: sequence analysis and expression in a heterologous host. (Chem Biol. , 1998) Curator's comment: entire granaticin gene cluster(gra cluster)の報告。 ORF34: FMN:NADH oxidoreductase(Tailoring) 配列解析のみ actVB homolog Related Reference ACC Q02058 NITE Actino_00230 PmId PMID 7615536: Identification of a flavin:NADH oxidoreductase involved in the biosynthesis of actinorhodin. Purification and characterization of the recombinant enzyme. (J Biol Chem. , 1995) PMID 18245777: Mechanism and regulation of the Two-component FMN-dependent monooxygenase ActVA-ActVB from Streptomyces coelicolor. (J Biol Chem. , 2008) PMID 19246012: Biosynthesis of actinorhodin and related antibiotics: discovery of alternative routes for quinone formation encoded in the act gene cluster. (Chem Biol. , 2009) PMID 22086671: Epoxyquinone formation catalyzed by a two-component flavin-dependent monooxygenase involved in biosynthesis of the antibiotic actinorhodin. (Chembiochem. , 2011) Curator's comment: Blast id 35.62%, 2e-15 S.coelicolor_actVB Actinorhodin polyketide dimerase [Actino_00230]NADH-dependent FMN reductase -- [PMID:7615536](1995) ActVB の機能同定論文。 ActVB proteinはflavin:NADH oxidoreductaseであると示されている。 -- [PMID:18245777](2008) ActVA-ORF5/ActVB systemの論文を複数出しているValton J.らの報告。 ActVA-ORF5はActVBとFMN-dependent two-component monooxygenase systemを構成する。 ActVA-ORF5は還元型flavinを利用するmonooxygenase。 AvtVBはNADH:flavin oxidoreductaseで、ActVA-
- gra-orf35 (Grana_00350, AJ011500 37004-37471, +): hypothetical protein. 5.4 hypothetical protein
  PMID 9831526: The granaticin biosynthetic gene cluster of Streptomyces violaceoruber Tu22: sequence analysis and expression in a heterologous host. (Chem Biol. , 1998) Curator's comment: entire granaticin gene cluster(gra cluster)の報告。 ORF35: Unknown
- gra-orf36 (Grana_00360, AJ011500 37617-37991, +): hypothetical protein. 5.4 hypothetical protein
  PMID 9831526: The granaticin biosynthetic gene cluster of Streptomyces violaceoruber Tu22: sequence analysis and expression in a heterologous host. (Chem Biol. , 1998) Curator's comment: entire granaticin gene cluster(gra cluster)の報告。 ORF36: Unknown
- gra-orf37 (Grana_00370, AJ011500 38839-38066, -): hypothetical protein. 5.4 hypothetical protein

PKS Type: TypeII
Starter Unit: malonyl-CoA
Chain Length: 8
Sugar Unit: D-olivose, L-rhodinose [B]
Classification: Benzoisochromanequinone (BIQ)
Activity: Antibacterial
Composition: C22H20O10, Granaticin

References
Functional replacement of genes for individual polyketide synthase components in Streptomyces coelicolor A3(2) by heterologous genes from a different polyketide pathway. Sherman DH, Kim ES, Bibb MJ, Hopwood DA. J Bacteriol. 174 (1992) 6184-90, PMID 1400167
Structure and deduced function of the granaticin-producing polyketide synthase gene cluster of Streptomyces violaceoruber Tu22. Sherman DH, Malpartida F, Bibb MJ, Kieser HM, Bibb MJ, Hopwood DA. EMBO J. 8 (1989) 2717-25, PMID 2583128
Identification of Streptomyces violaceoruber Tu22 genes involved in the biosynthesis of granaticin. Bechthold A, Sohng JK, Smith TM, Chu X, Floss HG. Mol Gen Genet. 248 (1995) 610-20, PMID 7476861
Genetic construction and functional analysis of hybrid polyketide synthases containing heterologous acyl carrier proteins. Khosla C, McDaniel R, Ebert-Khosla S, Torres R, Sherman DH, Bibb MJ, Hopwood DA. J Bacteriol. 175 (1993) 2197-204, PMID 8468280
Utilization of enzymatically phosphopantetheinylated acyl carrier proteins and acetyl-acyl carrier proteins by the actinorhodin polyketide synthase. Carreras CW, Gehring AM, Walsh CT, Khosla C. Biochemistry. 36 (1997) 11757-61, PMID 9305965
The granaticin biosynthetic gene cluster of Streptomyces violaceoruber Tu22: sequence analysis and expression in a heterologous host. Ichinose K, Bedford DJ, Tornus D, Bechthold A, Bibb MJ, Revill WP, Floss HG, Hopwood DA. Chem Biol. 5 (1998) 647-59, PMID 9831526
Identification of four genes from the granaticin biosynthetic gene cluster of Streptomyces violaceoruber Tu22 involved in the biosynthesis of L-rhodinose. Tornus D, Floss HG. J Antibiot (Tokyo). 54 (2001) 91-101, PMID 11269719
Functional complementation of pyran ring formation in actinorhodin biosynthesis in Streptomyces coelicolor A3(2) by ketoreductase genes for granaticin biosynthesis. Ichinose K, Taguchi T, Bedford DJ, Ebizuka Y, Hopwood DA. J Bacteriol. 183 (2001) 3247-50, PMID 11325954
A new mode of stereochemical control revealed by analysis of the biosynthesis of dihydrogranaticin in Streptomyces violaceoruber Tu22. Taguchi T, Ebizuka Y, Hopwood DA, Ichinose K. J Am Chem Soc. 123 (2001) 11376-80, PMID 11707113
Widespread activation of antibiotic biosynthesis by S-adenosylmethionine in streptomycetes. Huh JH, Kim DJ, Zhao XQ, Li M, Jo YY, Yoon TM, Shin SK, Yong JH, Ryu YW, Yang YY, Suh JW. FEMS Microbiol Lett. 238 (2004) 439-47, PMID 15358431
Remarkably different structures and reaction mechanisms of ketoreductases for the opposite stereochemical control in the biosynthesis of BIQ antibiotics. Taguchi T, Kunieda K, Takeda-Shitaka M, Takaya D, Kawano N, Kimberley MR, Booker-Milburn KI, Stephenson GR, Umeyama H, Ebizuka Y, Ichinose K. Bioorg Med Chem. 12 (2004) 5917-27, PMID 15498668
Biosynthetic conclusions from the functional dissection of oxygenases for biosynthesis of actinorhodin and related streptomyces antibiotics. Taguchi T, Yabe M, Odaki H, Shinozaki M, Metsa-Ketela M, Arai T, Okamoto S, Ichinose K. Chem Biol. 20 (2013) 510-20, PMID 23601640